A KEGG ortholog group

The ortholog described above: protein SEY1
KEGG ortholog K22698
Symbol: SEY1
EC: 3.6.5.-

[Genes in model organisms]
* Saccharomyces cerevisiae (budding yeast): SEY1
* Arabidopsis thaliana (thale cress): AT1G72960, RHD3
* Schizosaccharomyces pombe (fission yeast): sey1
* Oryza sativa japonica (Japanese rice): B1112D09.4, OsJ_34384, 4352733
